TSC10 (SGD:S000000469)
Organism: Saccharomyces cerevisiae S288C
Type: Gene Ontology causal activity model

Annotated activities:
- TSC10 has 3-dehydrosphinganine reductase activity [PMID 9804843]
- TSC10 acts in sphingolipid biosynthetic process [PMID 9804843]
Other statements:
- TSC10 (located in cytoplasm) [PMID 11914276]
- TSC10 (located in endoplasmic reticulum) [PMID 11914276]
- TSC10 (located in lipid droplet) [PMID 24868093]
- TSC10 (located in mitochondrial outer membrane) [PMID 16407407]